CTP biosynthesis via de novo pathway in Synechococcus sp. (strain JA-2-3B'a(2-13)) (Cyanobacteria bacterium Yellowstone B-Prime)

Class: Pyrimidine metabolism

Sub-pathway: UDP from UMP (UMPK route)
Step 1 of 1: Uridylate kinase, gene pyrH (CYB_2292), UniProt Q2JJE2, EC 2.7.4.22
  UMP + ATP = UDP + ADP [RHEA:24400]
  Regulation: Inhibited by UTP.
  Location: Cytoplasm
  Evidence for the pathway: by sequence model

Sub-pathway: CTP from UDP
Step 2 of 2: CTP synthase, gene pyrG (CYB_1478), UniProt Q2JLG7, EC 6.3.4.2
  UTP + L-glutamine + ATP + H2O = CTP + L-glutamate + ADP + phosphate + 2 H(+) [RHEA:26426]
  L-glutamine + H2O = L-glutamate + NH4(+) [RHEA:15889]
  UTP + NH4(+) + ATP = CTP + ADP + phosphate + 2 H(+) [RHEA:16597]
  Regulation: Allosterically activated by GTP, when glutamine is the substrate; GTP has no effect on the reaction when ammonia is the substrate. The allosteric effector GTP functions by stabilizing the protein conformation that binds the tetrahedral intermediate(s) formed during glutamine hydrolysis. Inhibited by the product CTP, via allosteric rather than competitive inhibition.
  Evidence for the pathway: by sequence model
